Reaction class: C4a-C8x:O4a+*-*+C8y:N1b-N4x; C5a-C8y:O5a+*-*+C8x:C1b+C8y-C1b+C8y
KEGG reaction class RC00356 (atom-type changes at the reaction centre, the different atoms and the matched atoms)

[Substrate-product pairs]
- L-Tryptophan / L-Formylkynurenine
- D-Tryptophan / N-Formyl-D-kynurenine
- 5-Hydroxy-L-tryptophan / 5-Hydroxy-N-formylkynurenine
- Serotonin / Formyl-5-hydroxykynurenamine
- Indole-3-acetate / 2-Formaminobenzoylacetate
- Melatonin / Formyl-N-acetyl-5-methoxykynurenamine
- Peptide tryptophan / Peptide formylkynurenine

[Reactions]
- L-Tryptophan + Oxygen <=> L-Formylkynurenine (R00678)
- 5-Hydroxy-L-tryptophan + Oxygen <=> 5-Hydroxy-N-formylkynurenine (R02702)
- Serotonin + Oxygen <=> Formyl-5-hydroxykynurenamine (R02909)
- Indole-3-acetate + Oxygen <=> 2-Formaminobenzoylacetate (R03097)
- Melatonin + Oxygen <=> Formyl-N-acetyl-5-methoxykynurenamine (R03628)
- Peptide tryptophan + Oxygen <=> Peptide formylkynurenine (R04032)
- D-Tryptophan + Oxygen <=> N-Formyl-D-kynurenine (R07362)

[Pathways]
- Tryptophan metabolism (rn00380)
- Metabolic pathways (rn01100)
- Biosynthesis of cofactors (rn01240)

[Orthologs]
- tryptophan 2,3-dioxygenase [EC:1.13.11.11] (K00453)
- indoleamine 2,3-dioxygenase [EC:1.13.11.52] (K00463)
